ZNF496 (Homo sapiens): relations recorded in Comparative Toxicogenomics Database

ZNF496 is affected by 5-aza-2'-deoxycytidine [PMID 21095227]; acrylamide [PMID 32763439]; arsenite(3-) [PMID 23974009]; benzo[a]pyrene [PMID 27901495]; bisphenol A [PMID 20170705, 25181051, 31601247]; cisplatin [PMID 27392435]; coumestrol [PMID 19167446]; cyclosporin A [PMID 25562108]; fulvestrant [PMID 31601247]; paracetamol [PMID 22230336]; valproic acid [PMID 23179753].